Pathway: selenocysteinyl-tRNA(Sec) biosynthesis
Organism: Methanococcus maripaludis (strain C5 / ATCC BAA-1333)

Class: Aminoacyl-tRNA biosynthesis

Sub-pathway: L-seryl-tRNA(Sec) from L-serine and tRNA(Sec)
Step 1 of 1: Type-2 serine--tRNA ligase, gene serS (MmarC5_0687), UniProt A4FXR4, EC 6.1.1.11
  tRNA(Ser) + L-serine + ATP = L-seryl-tRNA(Ser) + AMP + diphosphate + H(+) [RHEA:12292]
  tRNA(Sec) + L-serine + ATP = L-seryl-tRNA(Sec) + AMP + diphosphate + H(+) [RHEA:42580]
  Cofactors: Zn(2+)
  Location: Cytoplasm
  Function: Catalyzes the attachment of serine to tRNA(Ser). Is also able to aminoacylate tRNA(Sec) with serine, to form the misacylated tRNA L-seryl-tRNA(Sec), which will be further converted into selenocysteinyl-tRNA(Sec).
  Evidence for the pathway: by sequence model
